Pathway figure: FunHoP: Enhanced Visualization and Analysis of Functionally Homologous Proteins in Complex Metabolic Networks
Paper: FunHoP: Enhanced Visualization and Analysis of Functionally Homologous Proteins in Complex Metabolic Networks. Kjersti Rise, et al. Genomics Proteomics Bioinformatics. 2021 Oct;19(5):848-859. PMC9170767, F4

Caption: Pathway of glycerophospholipid metabolism (part)A. Original pathway colored by differential gene expression on a log-scale. B. Expanded pathway colored by differential gene expression. C. Expanded pathway colored by RNA-seq read counts D. Aggregated pathway colored by differential gene expression at the node level.
